Caption: A) Biosynthetic pathway of 4,3-HMBAm (83). B) Biosynthetic pathway of grixazone (86). C) Other substrates tested for NspF activity
Paper: Heteroatom–Heteroatom Bond Formation in Natural Product Biosynthesis. Abraham J. Waldman, et al. Chem Rev. ;117(8):5784-5863. PMC5534343, SF13
Pathway figure: A) Biosynthetic pathway of 4,3-HMBAm (83)
